Text mining of the figure suggests these Homo sapiens genes: ATP8A2, APRT, MFAP1, STK11, PRKAA1, PRKAA2, PRKAB1, PRKAB2, PRKAG1, PRKAG2, PRKAG3, NPC1L1, MTOR, RPTOR, ULK1

Caption: Targeting AMPK (AMP‐activated protein kinase) signaling pathway for the treatment of cerebral ischemic events
Paper: Targeting intracellular autophagic process for the treatment of post‐stroke ischemia/reperfusion injury. Jun Hu, et al. Animal Model Exp Med. 2025 Mar;8(3). PMC11904106, F2
Pathway figure: Targeting intracellular autophagic process for the treatment of post‐stroke ischemia/reperfusion injury
